Pyruvate Metabolism in Escherichia coli str. K-12 substr. MG1655
Subsystem of iML1515, a genome-scale metabolic model of Escherichia coli str. K-12 substr. MG1655. It holds 10 reactions and 37 genes.

1. Acetyl-CoA synthetase (ACS), EC 6.2.1.1
   Acetate + ATP + CoA => Acetyl-CoA + AMP + Diphosphate  (cytosol)
   Genes: acs [b4069]

2. Acetaldehyde dehydrogenase (acetylating) (ACALD), EC 1.2.1.10
   Acetaldehyde + CoA + NAD+ <=> Acetyl-CoA + H+ + NADH  (cytosol)
   Genes: mhpF [b0351] or adhE [b1241]

3. Phosphotransacetylase (PTAr), EC 2.3.1.8
   Acetyl-CoA + Phosphate <=> Acetyl phosphate + CoA  (cytosol)
   Genes: pta [b2297] or eutD [b2458]

4. Acetate kinase (ACKr), EC 2.7.2.15, 2.7.2.1
   Acetate + ATP <=> Acetyl phosphate + ADP  (cytosol)
   Genes: ackA [b2296] or purT [b1849] or tdcD [b3115]

5. Pyruvate synthase (POR5)
   CoA + 2 Flavodoxin semi oxidized + Pyruvate <=> Acetyl-CoA + CO2 + 2 Flavodoxin reduced + H+  (cytosol)
   Genes: (ydbK [b1378] and fldA [b0684]) or (ydbK [b1378] and fldB [b2895])

6. Alcohol dehydrogenase (ethanol) (ALCD2x), EC 1.1.1.71, 1.1.1.1
   Ethanol + NAD+ <=> Acetaldehyde + H+ + NADH  (cytosol)
   Genes: adhE [b1241] or adhP [b1478]

7. Oxaloacetate decarboxylase (OAADC), EC 4.1.1.3, 1.1.1.38, 1.1.1.40
   H+ + Oxaloacetate => CO2 + Pyruvate  (cytosol)
   Genes: eda [b1850]

8. Pyruvate formate lyase (PFL), EC 2.3.1.54
   CoA + Pyruvate => Acetyl-CoA + Formate  (cytosol)
   Genes: (pflA [b0902] and pflB [b0903]) or (pflA [b0902] and tdcE [b3114]) or (pflD [b3951] and pflC [b3952]) or ((pflA [b0902] and pflB [b0903]) and grcA [b2579])

9. Formate-hydrogen lyase (FHL)
   Formate + H+ => CO2 + Hydrogen  (cytosol)
   Genes: (fdhF [b4079] and (hyfI [b2489] and hyfG [b2487] and hyfE [b2485] and hyfB [b2482] and hyfC [b2483] and hyfF [b2486] and hyfJ [b2490] and hyfH [b2488] and hyfD [b2484] and hyfA [b2481])) or (fdhF [b4079] and (hycD [b2722] and hycC [b2723] and hycB [b2724] and hycF [b2720] and hycE [b2721] and hycG [b2719])) Closed in the default model.

10. D-lactate dehydrogenase (LDH_D), EC 1.1.1.28
   D-Lactate + NAD+ <=> H+ + NADH + Pyruvate  (cytosol)
   Genes: ldhA [b1380]